Enzyme: IKKA
Species: Mus musculus
Database: iPTMnet
Note: the organism is that of the substrates

Substrates (phosphorylation sites) (4):
- Dcun1d5 (defective in cullin neddylation 1 domain containing 5): S41 (UniProt); PMID 29958295
- Tax1bp1 (Tax1 (human T cell leukemia virus type I) binding protein 1): S693 (UniProt); PMID 19144319
- Ripk1 (receptor (TNFRSF)-interacting serine-threonine kinase 1): S25 (UniProt); S6 (UniProt); PMID 30988283
- Nfkbia (nuclear factor of kappa light polypeptide gene enhancer in B cells inhibitor, alpha): S36 (UniProt); PMID 7878466
